Ankrd24 (MGI:MGI:1890394)
Organism: Mus musculus
Type: Gene Ontology causal activity model

Annotated activities:
- Ankrd24 has no recorded biological process [GO_REF:0000015]
- Ankrd24 has protein binding; input Glcci1 [PMID 11591653]
Other statements:
- Ankrd24 has no recorded location [GO_REF:0000015]